# CCAAT-binding factor complex
Organism: Homo sapiens
Complex Portal accession: CPX-1956
Also called: Nuclear transcription factor Y complex; NF-Y transcription factor complex; CCAAT box DNA-binding factor complex; CBF complex
Assembly: Heterotrimer

Transcription factor which binds to the CCAAT box, which occurs in 30% of eukaryotic promoters and appears to be crucial for promoter activity. May also play a role in histone methylation and some acetylation through recruitment of relevant enzymes to active promoters.

Properties: The head-to-tail assembly of NF-YB and NF-YC subunits provides a stable-compact dimeric scaffold, ready for association of NF-YA and DNA binding.

Gene Ontology: CCAAT-binding factor complex (GO:0016602); positive regulation of transcription from RNA polymerase II promoter (GO:0045944); RNA polymerase II transcription regulatory region sequence-specific DNA binding transcription factor activity involved in positive regulation of transcription (GO:0001228); histone acetyltransferase activity (GO:0004402); RNA polymerase II regulatory region sequence-specific DNA binding (GO:0000977)

Components:
- NFYA (Nuclear transcription factor Y subunit alpha, UniProt P23511), 1 copy
- NFYB (Nuclear transcription factor Y subunit beta, UniProt P25208), 1 copy
- NFYC (Nuclear transcription factor Y subunit gamma, UniProt Q13952), 1 copy

Reactome: R-HSA-381204
PDB structures: 4awl, 1n1j
hu.MAP: huMAP3_02625.1
Evidence: physical interaction evidence used in manual assertion (ECO:0000353); intact:EBI-6672292
References: PMID 23332751